Pilrb1 (MGI:MGI:2450532)
Organism: Mus musculus
Type: Gene Ontology causal activity model

Annotated activities:
- Pilrb1 acts causally upstream of or within myeloid dendritic cell activation [direct assay: PMID 14970179]
- Pilrb1 has protein binding; input Cd99 [physical interaction: PMID 18209065]
- Pilrb1 has protein binding; input Tyrobp [physical interaction: PMID 14970179]
Other statements:
- Pilrb1 (located in plasma membrane) [direct assay: PMID 14970179]